Complex: 5-hydroxytryptamine receptor 1D
Species: Homo sapiens
Database: CORUM
Synonyms: HTR1D homodimer
Functions: G protein-coupled receptor signaling pathway; serotonin receptor signaling pathway
Drugs: Vortioxetine, an antidepressant for the treatment of major depressive disorder (MDD), is a 5-HT3, 5-HT7 and 5-HT1D receptor antagonist, 5-HT1B receptor partial agonist, 5-HT1A receptor agonist and serotonin (5-HT) transporter (SERT) inhibitor (PMID: 25016186). Almotriptan, is a 5-HT1B/1D-receptor agonist used to treat migraine (PMID: 10824628). Sumatriptan and eletriptan are 5-HT 1B/1D agonists for the treatment of migraine attacks (PMID: 11221281). Frovatriptan is a 5-hydroxytryptamine (5-HT)(1B/1D) agonist (PMID: 12028322). The advent of the triptans revolutionized acute migraine treatment. The older migraine-specific drugs, the ergot alkaloids (ergotamine and dihydroergotamine), also relieve migraine attacks through agonism at the 5-HT1B and 5-HT1D receptors, but the triptans have much greater specificity for these receptors. Unlike the ergot alkaloids, the triptans do not activate many other receptor types, and therefore are much better tolerated. This reduction in side effects greatly enhanced their clinical utility as it allowed a far greater proportion of patients to take a full therapeutic dose. There is extensive evidence that the seven triptans: sumatriptan, zolmitriptan, rizatriptan, eletriptan, naratriptan, almotriptan, and frovatriptan, are effective in the acute treatment of migraine (PMID: 38307644).
Cell line: HEK-293 cells
Purification: coimmunoprecipitation
Reference: PMID 11854302

Subunits (1):
- HTR1D (5-hydroxytryptamine receptor 1D): 5-hydroxytryptamine receptor 1D; 2 copies
